BAZ1A: pathway-derived functional interactions
Reactome functional interaction network. Organism: Homo sapiens.

BAZ1A is acted on by [expression control] ZNF274.